Organism: Arabidopsis thaliana
Source: AGRIS AtRegNet

Targets (2):
- 4CL1 (AT1G51680), 4-coumarate:CoA ligase 1: direct, Taylor-Teeples et al. 2014, PMID 25533953
- HCT (AT5G48930), hydroxycinnamoyl-CoA shikimate/quinate hydroxycinnamoyl transferase: direct, Taylor-Teeples et al. 2014, PMID 25533953

Regulon: MYB13 regulon
Regulator gene: AT1G06180, myb domain protein 13
